Naphthalenesulfonate Family degradation pathway (EAWAG Biocatalysis/Biodegradation Database)

Industrial production of a wide range of chemicals, including dispersants, detergents, azo dyes, and wetting agents, can involve the use of one or more sulfonated naphthalenes as an intermediate. Microbial degradation of naphthalenesulfonates has been elucidated more clearly than that of naphthalenedisulfonates, and their catabolic pathways often merge with classical naphthalene metabolism after an initial desulfonation. Here, we document the desulfonations of naphthalene-1- and naphthalene-2-sulfonate by Pseudomonas strains via an initial dioxygenation, followed by spontaneous sulfite elimination (Brilon et al., 1981).
Disulfonated naphthalenes are more resistant to biodegradation. However, Pigmentiphaga daeguensis ASL4 (formerly Moxaxella) can completely metabolize two such compounds (sulfonated at the 1,6 and 2,6 positions) (Wittich et al., 1988), and Pigmentiphaga sp. NDS-2 can metabolize the 2,6 compound (Uchihashi et al., 2003), to gentisate, a well-known intermediary metabolite.
Naphthalene-1,6-   Naphthalene-2,6-         Naphthalene-1-    Naphthalene-2-
disulfonate        disulfonate              sulfonate         sulfonate
Pigmentiphaga      Pigmentiphaga            Pseudomonas       Pseudomonas
daeguensis ASL4    daeguensis ASL4             sp. C22         sp. C22, A3
Organisms known to start this pathway: Moraxella sp. ASL4; Pseudomonas sp. A3; Pseudomonas sp. C22.

Reactions in order from the starting compound:
1. Naphthalene-2-sulfonate ([O-]S(=O)(=O)c1ccc2ccccc2c1) + 2H+ + 2e- + O2 => 1,2-Dihydroxynaphthalene (Oc1ccc2ccccc2c1O) + HSO3-; catalysed by naphthalene disulfonate 1,2-dioxygenase (EC 1.14.99.-); via [cis-1,2-Dihydroxynaphthalene-2-sulfonate]; rule bt0128: 1-unsubstituted-2-Sulfoaromatic to vic-Dihydroxyaromatic + Sulfonite; reference: Brilon C, Beckmann W, Knackmuss HJ. Appl Environ Microbiol (1981) 42(1): 44-55.
2. Naphthalene-1-sulfonate ([O-]S(=O)(=O)c1cccc2ccccc12) + 2H+ + 2e- + O2 => 1,2-Dihydroxynaphthalene (Oc1ccc2ccccc2c1O) + HSO3-; catalysed by naphthalene disulfonate 1,2-dioxygenase (EC 1.14.99.-); via [cis-1,2-Dihydroxynaphthalene-1-sulfonate]; rule bt0128: 1-Sulfo-2-unsubstituted aromatic to vic-Dihydroxyaromatic + Sulfonite; reference: Brilon C, Beckmann W, Knackmuss HJ. Appl Environ Microbiol (1981) 42(1): 44-55.
3. Naphthalene-2,6-disulfonate ([O-]S(=O)(=O)c1ccc2cc(ccc2c1)S([O-])(=O)=O) + 2H+ + 2e- + O2 => 1,2-Dihydroxynaphthalene-6-sulfonate (Oc1ccc2cc(ccc2c1O)S([O-])(=O)=O) + HSO3-; catalysed by naphthalene disulfonate 1,2-dioxygenase (EC 1.14.99.-); via [cis-1,2-Dihydroxynaphthalene-2,6-disulfonate]; rule bt0128: 1-unsubstituted-2-Sulfoaromatic to vic-Dihydroxyaromatic + Sulfonite; reference: Wittich RM, Rast HG, Knackmuss HJ. Appl Environ Microbiol (1988) 54(7): 1842-7.
4. Naphthalene-1,6-disulfonate ([O-]S(=O)(=O)c1ccc2c(cccc2c1)S([O-])(=O)=O) + 2H+ + 2e- + O2 => 1,2-Dihydroxynaphthalene-6-sulfonate (Oc1ccc2cc(ccc2c1O)S([O-])(=O)=O) + HSO3-; catalysed by naphthalene disulfonate 1,2-dioxygenase (EC 1.14.99.-); via [cis-1,2-Dihydroxynaphthalene-1,6-disulfonate]; rule bt0128: 1-Sulfo-2-unsubstituted aromatic to vic-Dihydroxyaromatic + Sulfonite; reference: Wittich RM, Rast HG, Knackmuss HJ. Appl Environ Microbiol (1988) 54(7): 1842-7.
5. 1,2-Dihydroxynaphthalene-6-sulfonate (Oc1ccc2cc(ccc2c1O)S([O-])(=O)=O) + O2 => (Z)-4-(2-Hydroxy-5-sulfonatophenyl)-2-oxo-3-butenoate (Oc1ccc(cc1\C=C/C(=O)C([O-])=O)S([O-])(=O)=O) + H+; catalysed by 1,2-dihydroxynaphthalene-6-sulfonate 1,8a-dioxygenase (EC 1.13.11.-); reference: Wittich RM, Rast HG, Knackmuss HJ. Appl Environ Microbiol (1988) 54(7): 1842-7.
6. (Z)-4-(2-Hydroxy-5-sulfonatophenyl)-2-oxo-3-butenoate (Oc1ccc(cc1\C=C/C(=O)C([O-])=O)S([O-])(=O)=O) => Pyruvate (CC(=O)C([O-])=O) + 5-Sulfosalicylate (Oc1ccc(cc1C([O-])=O)S([O-])(=O)=O); catalysed by no enzyme named; reference: Wittich RM, Rast HG, Knackmuss HJ. Appl Environ Microbiol (1988) 54(7): 1842-7.
7. 5-Sulfosalicylate (Oc1ccc(cc1C([O-])=O)S([O-])(=O)=O) + O2 + 2H+ + 2e- => Gentisate (Oc1ccc(O)c(c1)C([O-])=O) + HSO4-; catalysed by 5-sulfosalicylate monooxygenase (EC 1.14.-.-); rule bt0210: Sulfoaromatic to Aromatic alcohol; reference: Wittich RM, Rast HG, Knackmuss HJ. Appl Environ Microbiol (1988) 54(7): 1842-7.

Text map:
        |       Pigmentiphaga sp. NDS-2           |                  |
        |                  |                      |                  |
        | naphthalene-     | naphthalene-         | naphthalene-     | naphthalene-
        | disulfonate      | disulfonate          | sulfonate        | sulfonate
        | 1,2-dioxygenase  | 1,2-dioxygenase      | 1,2-dioxygenase  | 1,2-dioxygenase
        \                  /                      \                  /
         \                /                        \                /
          \              /                          \              /
           v            v                            v            v
      1,2-Dihydroxynaphthalene                  1,2-Dihydroxynaphthalene
            6-sulfonate                                    |
                 |                                         |
                 | 1,2-dihydroxynaphthalene-               |
                 | 6-sulfonate                             |
                 | 1,8a-dioxygenase                        |
                 |                                         |
                 |                                         |
                 v                                         v
(Z)-4-(2-hydroxy-5-sulfonatophenyl)-                     to the
        2-oxo-3-butenoate                             Naphthalene
                 |                                      Pathway
                 |
                 | A
                 v
                 |
                 |
                 v
         5-Sulfosalicylate
                 |
                 |
                 | 5-sulfosalicylate
                 | monooxygenase
                 |
                 |
                 v
             Gentisate
                 |
                 |
                 |
                 |
                 |
                 |
                 v
            Intermediary
             Metabolism
               (KEGG)